Schematic outline of the roles of miR-590-3p in PDAC
Hsa-MiR-590-3p Promotes the Malignancy Progression of Pancreatic Ductal Carcinoma by Inhibiting the Expression of p27 and PPP2R2A via G1/S Cell Cycle Pathway. Xiaoyang Shi, et al. Onco Targets Ther. 2020;13:11045-11058. PMC7605676, Figure 7

The schematic outline of the roles of miR-590-3p in PDAC.

Possible Homo sapiens genes, matched automatically to the figure's text: CDK2, PPP2R2A, TJP1
